SDF2L1: innate immunity interactions
Curated in InnateDB. Organism: Homo sapiens.

- SUZ12 physically associates with SDF2L1 (physical association). anti bait coimmunoprecipitation, epithelial cell, prostate gland, PMID 24457600